NVP-AEW541
Homo sapiens, Comparative Toxicogenomics Database, MeSH C501177

NVP-AEW541 affects the localization of protein:
- AIFM1, DIABLO (PMID 20664932)

NVP-AEW541 results in decreased phosphorylation of protein:
- IGF1R, PDGFRB (PMID 20664932)

NVP-AEW541 results in decreased expression of protein modified form:
- AKT1 (PMID 19435893)

Interactions in context:
- [NVP-AEW541 co-treated with Dasatinib] affects the localization of AIFM1 protein (PMID 20664932)
- AKT1 protein inhibits the reaction [[Dasatinib co-treated with NVP-AEW541] promotes the reaction [BAX protein binds to BAX protein]] (PMID 20664932)
- NVP-AEW541 inhibits the reaction [Estradiol promotes the reaction [AKT1 protein modified form binds to IRS1 protein]] (PMID 19435893)
- BCL2 protein inhibits the reaction [[Dasatinib co-treated with NVP-AEW541] promotes the reaction [BAX protein binds to BAX protein]] (PMID 20664932)
- [Dasatinib co-treated with NVP-AEW541] promotes the reaction [BAX protein binds to BAX protein] (PMID 20664932)
- [Dasatinib co-treated with NVP-AEW541] results in increased cleavage of BAX protein (PMID 20664932)
- NVP-AEW541 promotes the reaction [BAX protein binds to BAX protein] (PMID 20664932)
- [Dasatinib co-treated with NVP-AEW541] results in decreased expression of BCL2 protein (PMID 20664932)
- [NVP-AEW541 co-treated with Dasatinib] results in decreased expression of CCND1 protein (PMID 20664932)
- [NVP-AEW541 co-treated with Dasatinib] results in decreased expression of CDK4 protein (PMID 20664932)
- [NVP-AEW541 co-treated with Dasatinib] results in decreased expression of CDK6 protein (PMID 20664932)
- [NVP-AEW541 co-treated with Dasatinib] results in increased expression of CDKN1A protein (PMID 20664932)
- [NVP-AEW541 co-treated with Dasatinib] affects the localization of DIABLO protein (PMID 20664932)
- NVP-AEW541 inhibits the reaction [EGF protein results in increased phosphorylation of EGFR protein] (PMID 20664932)
- [NVP-AEW541 co-treated with Dasatinib] results in decreased phosphorylation of MAPK1 protein (PMID 20664932)
- [NVP-AEW541 co-treated with Dasatinib] results in decreased phosphorylation of MAPK3 protein (PMID 20664932)

Effects on cell and tissue processes:
- [NVP-AEW541 co-treated with Dasatinib] results in increased cell death, in Neuroglia, Cell Line, Tumor (PMID 20664932)
- NVP-AEW541 results in increased cell death, in Neuroglia, Cell Line, Tumor (PMID 20664932)
- NVP-AEW541 results in increased cell death, in Astrocytes (PMID 20664932)
- NVP-AEW541 results in decreased cell population proliferation, in Neuroglia, Cell Line, Tumor (PMID 20664932)
- NVP-AEW541 results in increased positive regulation of cell death, in Mammary Glands, Human, Cell Line, Tumor (PMID 25330770)
